Curated chemical-gene interactions, Comparative Toxicogenomics Database
Organism: Rattus norvegicus

Interactions in context:
- the compound inhibits the reaction [Cisplatin results in increased expression of CASP8 protein] (PMID 34047436)
- the compound inhibits the reaction [Cisplatin results in increased expression of RELA protein] (PMID 34047436)
- the compound inhibits the reaction [SLC22A8 protein results in increased uptake of Methotrexate] (PMID 35019195)
- the compound inhibits the reaction [SLC22A8 protein results in increased uptake of Penicillin G] (PMID 35019195)
- the compound inhibits the reaction [Cisplatin results in increased expression of TNF protein] (PMID 34047436)
- the compound inhibits the reaction [Cisplatin results in increased expression of TNFSF10 protein] (PMID 34047436)

Effects on cell and tissue processes:
- the compound inhibits the reaction [Cisplatin results in decreased cell population proliferation], in Testis (PMID 34047436)
- the compound inhibits the reaction [Cisplatin results in decreased cellular metabolic process], in Spermatozoa (PMID 34047436)
- the compound inhibits the reaction [[Cisplatin affects glutathione metabolic process] which results in decreased abundance of Glutathione], in Testis (PMID 34047436)
- the compound inhibits the reaction [Antigens results in increased histamine secretion mediated by immunoglobulin], in Peritoneal Cavity (PMID 2434109)
- the compound inhibits the reaction [Antigens results in increased histamine secretion mediated by immunoglobulin], in Mast Cells (PMID 2441100)
- the compound inhibits the reaction [[Cisplatin affects lipid catabolic process] which results in increased abundance of Malondialdehyde], in Testis (PMID 34047436)
- the compound inhibits the reaction [Cisplatin results in decreased spermatogenesis], in Epididymis (PMID 34047436)
- the compound inhibits the reaction [Cisplatin results in decreased superoxide dismutase activity], in Testis (PMID 34047436)
- the compound inhibits the reaction [[Cisplatin affects testosterone biosynthetic process] which results in decreased abundance of Testosterone], in Serum (PMID 34047436)
- the compound affects xenobiotic transmembrane transport, in Kidney (PMID 35019195)
- [the compound affects xenobiotic transmembrane transport] which results in decreased uptake of Methotrexate, in Kidney (PMID 35019195)
- [the compound affects xenobiotic transmembrane transport] which results in decreased uptake of Penicillin G, in Kidney (PMID 35019195)

Compound: tranilast (MeSH C012293)
